Possible Homo sapiens genes, matched automatically to the figure's text: MAVS, TANK, IRF3, IRF7, TRAF6, TRAF3, TBK1

Caption: The RIG-I-like receptors and toll-like receptor (TLR) 3 signaling pathway. After a viral infection, double-strand RNA (dsRNA) in the cytosol is sensed by RIG-I while it is sensed by TLR3 in the endosomes. Through the adaptors MAVS and TRIF, respectively, some E3 ubiquitin ligases TRAFs are recruited and polyubiquitinated. On the K63-linked ubiquitin chains, on the one hand, the IKK complex is activated leading to NF-κB activation and the production of pro-inflammatory cytokines and on the other hand, the IKK-related kinase TBK1 is activated triggering the phosphorylation of IRF3 and IFR7 for the production of type I IFNs.
Paper: The Role of Optineurin in Antiviral Type I Interferon Production. Ahmed Outlioua, et al. Front Immunol. 2018;9:853. PMC5932347, F1
Pathway figure: RIG-I-like receptors and toll-like receptor (TLR) 3 signaling pathway
